Receptor: ADIPOR1+ADIPOR2
Organism: Homo sapiens

Ligands in cell-cell communication lists:
ADIPOQ (Adiponectin): listed by CellPhoneDB v5, OmniPath ligrecextra; ligand-receptor